MNXR154533: Transport of AlaGlyLys, Extracellular

Reaction: PMF (MNXM01) [side 1] + Ala-Gly-Lys (MNXM744601) [side 1] = PMF (MNXM01) [side 2] + Ala-Gly-Lys (MNXM744601) [side 2]
Mass and charge balanced. Transport between compartments.
Compounds:
- PMF (MNXM01; mnx:PMF), H, charge 1, SMILES [H+]
- Ala-Gly-Lys (MNXM744601; chebi:158190), C11H22N4O4, charge 0, SMILES C[C@H](N)C(=O)NCC(=O)N[C@@H](CCCCN)C(=O)O

The same reaction in each source database:
- BiGG ALAGLYLYSt (Transport of AlaGlyLys, Extracellular): H+ [cytosol] + Alanyl-Glycyl-Lysine [cytosol] = H+ [extracellular] + Alanyl-Glycyl-Lysine [extracellular]
- VMH ALAGLYLYSt: h [extracellular] + Alanyl-Glycyl-Lysine [extracellular] => h [cytosol] + Alanyl-Glycyl-Lysine [cytosol]
